EC 3.5.1.24: choloylglycine hydrolase (BRENDA) (part 7 of 7)
Reaction: glycocholate + H2O = cholate + glycine

Purification:
- bile acid hydrolase A, B, C and D; Lactobacillus johnsonii [Lundeen 1992]
- native enzyme 21.6fold from strain KL412 to homogeneity by hydrophobic interaction and anion exchange chromatography, and gel filtration; Bifidobacterium longum subsp. infantis [Kim 2004]
- native enzyme 33.5fold from strain ATCC 11863 to homogeneity by hydrophobic interaction and anion exchange chromatography, and gel filtration; Bifidobacterium bifidum [Kim 2004]
- native enzyme by gel filtration, hydrophobic interaction chromatography, and ion exchange chromatography; Bifidobacterium pseudocatenulatum, Bifidobacterium longum [Jarocki 2014]
- native enzyme from strains ATCC 15708, KL507, and KL515 to homogeneity by hydrophobic interaction and anion exchange chromatography, and gel filtration, 30.3fold from strain KL515; Bifidobacterium longum [Kim 2004]
- nickel-based affinity chromatography; Lactobacillus acidophilus [Oh 2008]
- purified to homogeneity using Q-Sepharose chromatography; Brevibacillus sp. [Sridevi 2009b]
- Q-Sepharose column chromatography and Sephacryl S-300 gel filtration; Bifidobacterium animalis subsp. lactis [Jarocki 2011]
- recombinant BSH from strain PF01 purifed from recombinant Escherichia coli strrain BL21(DE3); Lactobacillus acidophilus [Patel 2010]
- recombinant enzyme expressed in Escherichia coli; Bifidobacterium longum [Kumar 2004]
- recombinant enzyme from Escherichia coli strain BL21(DE3) by anion exchange chromatography, and polymyxin B resin chromatography, the latter to eliminate lipopolysaccharide contamination; Brucella abortus [Delpino 2007]
- recombinant expression of His-tagged enzyme from Escherichia coli strain BL21(DE3) clone (JL 885) by nickel affinity chromatography; Ligilactobacillus salivarius [Wang 2012]
- recombinant His-tagged BSH from Escherichia coli strain BL21(DE3) by nickel affinity chromatography, anion exchange and hydrophobic interaction chromatography, and gel filtration; Ligilactobacillus salivarius [Xu 2016]
- recombinant His-tagged enzyme from Escherichia coli strain BL21 by nickel affinity chromatography and gel filtration; Enterococcus faecalis [Chand 2016]
- recombinant His-tagged enzyme from Escherichia coli strain BL21(DE3) by nickel affinity chromatography to homogeneity; Lactobacillus acidophilus [Lin 2014]
- recombinant His-tagged enzyme from Escherichia coli strain BLR(DE3) by nickel affinity chromatography; Lacticaseibacillus rhamnosus, Lactiplantibacillus plantarum [Kaya 2017, Oeztuerk 2018]
- recombinant His-tagged enzyme from Escherichia coli strain BLR(DE3) by nickel affinity chromatography, partially; Lactobacillus gasseri [Ba 2018]
- recombinant His-tagged isozyme BSH1 from Escherichia coli strain BL21(DE3) by immobilized metal affinity chromatography, ultrafiltration, and gel filtration; Ligilactobacillus salivarius [Bi 2013]
- recombinant His-tagged isozyme BSH2 from Escherichia coli strain BL21(DE3) by immobilized metal affinity chromatography, ultrafiltration, and gel filtration; Ligilactobacillus salivarius [Bi 2013]
- recombinant His-tagged isozyme from Escherichia coli strain BLR(DE3) by nickel affinity chromatography; Lactobacillus johnsonii [Chae 2013]
- recombinant His-tagged wild-type and mutant enzyme from Escherichia coli strain BL21 by nickel affinity chromatography and gel filtration to apparent homogeneity; Enterococcus faecalis [Chand 2018]
- recombinant His6-tagged enzyme from Escherichia coli strain BL21(DE3) by nicke affinity chromatography to homogeneity; Limosilactobacillus fermentum [Kumar 2013]
- recombinant His6-tagged enzyme from Escherichia coli strain BL21(DE3) by nickel affinity chromatography; Lactobacillus gasseri [Rani 2017]
- recombinant soluble His-tagged enzyme 39.34fold from Escherichia coli strain BL21(DE3) pLysS by ammonium sulfate fractionation, nickel affinity chromatography, and gel filtration, to homogeneity; Lactiplantibacillus plantarum [Dong 2013]
- recombinant wild-type and mutant enzymes from Escherichia coli strain Bl21(DE3); Bifidobacterium longum [Kumar 2006]
- recombinant wild-type and mutant enzymes from Escherichia coli strain JL885; Ligilactobacillus salivarius [Xu 2019]

Application:
- drug development (the broad substrate specificity nature of Lactobacillus salivarius enzyme may make it an ideal candidate for screening desired BSH inhibitors targeting various BSH enzymes); Ligilactobacillus salivarius [Lin 2014]
- drug development (the enzyme is a target for BSH inhibitor development, overview); Lactiplantibacillus plantarum, Enterococcus faecalis, Lactobacillus johnsonii, Ligilactobacillus salivarius, Clostridium perfringens, Bifidobacterium bifidum, Limosilactobacillus fermentum, Lacticaseibacillus rhamnosus, Lactobacillus gasseri, Lactobacillus acidophilus, Limosilactobacillus reuteri, Bifidobacterium longum subsp. Longum, Bifidobacterium longum subsp. suis, Bifidobacterium animalis, Bifidobacterium pseudocatenulatum [Dong 2018]
- food industry (enzyme inhibitors are promising feed additives to replace antibiotic growth promoters for enhancing the productivity and sustainability of food animals); Ligilactobacillus salivarius [Wang 2012]
- food industry (inhibitors are a promising alternatives to antibiotic growth promoters for enhanced animal growth performance and food safety, required since antibiotic growth promoter usage is linked to the emergence of antibiotic resistant bacteria. Enzyme BSH inhibitors are promising feed additives to replace antibiotic growth promoters for enhanced host lipid metabolism and growth performance); Lactobacillus acidophilus, Ligilactobacillus salivarius [Lin 2014]
- medicine (active BSH derived from the probiotic Lactobacillus johnsonii strain La1 may yield anti-giardial effects in vitro and in vivo. The enzyme may be useful in approaches for the treatment of widely spread but neglected infectious disease, such as giardiasis, both in human and in veterinary medicine); Lactobacillus johnsonii [Allain 2018a]
- medicine (bile salt hydrolase (BSH) active probiotic strains are being used in the treatment of hypercholesterolemia related diseases); Lactobacillus gasseri [Ba 2018]
- medicine (cholesterol lowering in pigs through enhanced bacterial bile salt hydrolase activity); Limosilactobacillus reuteri [De Smet 1998]
- medicine (effect of oral administration to Wistar rats of the immobilized bile salt hydrolase enzyme on serum cholesterol, triglyceride, high density lipoprotein levels and its application in the therapeutic treatment of hypercholesteremia, overview); Lentilactobacillus buchneri [Sridevi 2009c]
- medicine (protein encapsulation is an excellent tool to protect enzymes during transit through gastric conditions and release enzyme activity in the proximal small intestine); Lactiplantibacillus plantarum WCFS1, Clostridium perfringens [Lambert 2008b]
- medicine (using bile salt deconjugation to lower serum cholesterol levels in hypercholesteremic patients and prevent hypercholesteremia in normal people is of great interest); Brevibacillus sp. [Sridevi 2009a]
- nutrition (BSH is a key mechanistic microbiome target for the development of non-antibiotic food additives to improve animal feed production and for the design of measures to control obesity in humans); Ligilactobacillus salivarius [Xu 2016]

Names used:
- BSH is a member of Ntn hydrolase family; Clostridium perfringens [Patel 2010]
- the enzyme is a member of N-terminal nucleophil hydrolase structural superfamily; Bifidobacterium longum [Kumar 2006]
- the enzyme is a member of the N-terminal nucleophil hydrolase superfamily, possessing the characteristic alphabetabetaalpha tetra-lamellar tertiary structure arrangement in it; Bifidobacterium longum [Patel 2010]
- BAH1; Clostridium perfringens [Dong 2018]
- BFS26_06805; Bifidobacterium longum subsp. suis [Dong 2018]
- bile acid hydrolase; Clostridium perfringens, Bifidobacterium longum, Enterococcus faecium, Lactobacillus johnsonii, Listeria monocytogenes, Lactiplantibacillus plantarum, Lactiplantibacillus plantarum WCFS1, Bifidobacterium bifidum [Lambert 2008c]
- bile salt hydrolase; Clostridium perfringens, Bifidobacterium adolescentis, Brucella abortus, Bifidobacterium longum, Lactobacillus acidophilus, Brevibacillus sp., Lactiplantibacillus plantarum WCFS1, Bifidobacterium bifidum, Limosilactobacillus reuteri, Bifidobacterium longum subsp. infantis, Methanobrevibacter smithii, Lacticaseibacillus casei, Lactiplantibacillus plantarum, Limosilactobacillus fermentum, Lentilactobacillus buchneri, Lactobacillus johnsonii, Lactobacillus sp., Enterococcus faecium, Bifidobacterium animalis subsp. lactis, Ligilactobacillus salivarius, Bifidobacterium breve, Bifidobacterium pseudocatenulatum, Bifidobacterium pseudolongum, Bifidobacterium animalis, Staphylococcus epidermidis, Bacteroides thetaiotaomicron, Lacticaseibacillus rhamnosus, Lactobacillus gasseri, Enterococcus sp., Enterococcus gallinarum, Lactiplantibacillus plantarum subsp. plantarum, Enterococcus durans, Enterococcus lactis, Enterococcus faecalis, Bifidobacterium longum subsp. Longum, Bifidobacterium longum subsp. suis [Rossocha 2005, Kim 2005, Delpino 2007, Kumar 2007, Oh 2008, Sridevi 2009a, Lambert 2008a, Martoni 2008, Sridevi 2009b, Lambert 2008b, Jones 2008, Zhang 2009, Patel 2010, Sridevi 2009c, Ahmed 2010, Bustos 2012, Ren 2012, Jarocki 2011, Wang 2012, Chae 2013, Dong 2013, Bi 2013, Kumar 2013, Lin 2014, Jarocki 2014]
- bile salt hydrolase; further papers [Smith 2014, Xu 2016, Mukherji 2015, Dong 2015, Bi 2016, Yao 2018, Yang 2019, Kaya 2017, Oeztuerk 2018, Ba 2018, Wang 2019, Yadav 2016, Rani 2017, Allain 2018a, Allain 2018b, Nuhwa 2019, Oeztuerk 2019, OFlaherty 2018, Chand 2016, Dong 2018, Xu 2019, Brandvold 2019]
- Bile-Salt-Hydrolase; Lactobacillus johnsonii [Allain 2018a]
- BSH; Bifidobacterium adolescentis, Bifidobacterium longum, Bifidobacterium bifidum, Bifidobacterium longum subsp. infantis, Lactobacillus acidophilus, Lacticaseibacillus casei, Lactiplantibacillus plantarum, Limosilactobacillus fermentum, Lentilactobacillus buchneri, Clostridium perfringens, Limosilactobacillus reuteri, Lactobacillus johnsonii, Brevibacillus sp., Lactobacillus sp., Enterococcus faecium, Bifidobacterium animalis subsp. lactis, Ligilactobacillus salivarius, Staphylococcus epidermidis, Enterococcus faecalis, Bacteroides thetaiotaomicron, Lacticaseibacillus rhamnosus, Lactobacillus gasseri, Enterococcus sp., Enterococcus gallinarum, Lactiplantibacillus plantarum subsp. plantarum, Enterococcus durans, Enterococcus lactis, Bifidobacterium longum subsp. Longum, Bifidobacterium longum subsp. suis, Bifidobacterium animalis, Bifidobacterium pseudocatenulatum [Kim 2005, Kumar 2006, Kim 2004, Kumar 2007, Oh 2008, Zhang 2009, Patel 2010, Sridevi 2009c, Ahmed 2010, Bustos 2012, Jarocki 2011, Wang 2012, Chae 2013, Dong 2013, Kumar 2013, Lin 2014, Smith 2014, Xu 2016, Mukherji 2015, Dong 2015, Chand 2018, Yao 2018, Yang 2019, Kaya 2017, Oeztuerk 2018]
- BSH; further papers [Ba 2018, Wang 2019, Yadav 2016, Rani 2017, Allain 2018b, Nuhwa 2019, Oeztuerk 2019, OFlaherty 2018, Chand 2016, Dong 2018, Xu 2019, Brandvold 2019]
- BSH A; Lactobacillus johnsonii [Chae 2013]
- BSH B; Lactobacillus johnsonii [Chae 2013]
- BSH C; Lactobacillus johnsonii [Chae 2013]
- BSH1; Ligilactobacillus salivarius, Lactiplantibacillus plantarum, Lacticaseibacillus rhamnosus, Lactobacillus gasseri, Limosilactobacillus reuteri, Bifidobacterium pseudocatenulatum [Bi 2013, Bi 2016, Oeztuerk 2018, Wang 2019, Dong 2018]
- BSH1 (computational analysis predicts four BSH-encoding genes, bsh1, bsh2, bsh3 and bsh4, BSH1 is found to be responsible for the majority of BSH activity); Lactiplantibacillus plantarum WCFS1 [Lambert 2008a]
- BSH1 (isoform); Lactiplantibacillus plantarum [Ren 2012]
- BSH12; Lactobacillus johnsonii [Allain 2018a]
- BSH2; Ligilactobacillus salivarius, Lactiplantibacillus plantarum [Bi 2013, Bi 2016, Oeztuerk 2018, Dong 2018]
- BSH2 (isoform); Lactiplantibacillus plantarum [Ren 2012]
- BSH3; Lactiplantibacillus plantarum, Ligilactobacillus salivarius [Oeztuerk 2018, Dong 2018]
- BSH3 (isoform); Lactiplantibacillus plantarum [Ren 2012]
- BSH4; Lactiplantibacillus plantarum, Ligilactobacillus salivarius [Oeztuerk 2018, Dong 2018]
- BSH4 (isoform); Lactiplantibacillus plantarum [Ren 2012]
- BSH47; Lactobacillus johnsonii [Allain 2018a]
- BSH56; Lactobacillus johnsonii [Allain 2018a]
- BSHA; Lactobacillus johnsonii, Lactobacillus acidophilus [Dong 2018]
- BSHB; Lactobacillus johnsonii, Lactobacillus acidophilus [Dong 2018]
- BSHC; Lactobacillus johnsonii [Dong 2018]
- BT2086; Bacteroides thetaiotaomicron [Yao 2018]
- C3745_01535; Lactobacillus gasseri [Dong 2018]
- CBAH; Clostridium perfringens [Rossocha 2005]
- CBH; Clostridium perfringens [Dong 2018]
- CBSHalpha; Lactobacillus johnsonii [Dong 2018]
- CBSHbeta; Lactobacillus johnsonii [Dong 2018]
- CGH; Brucella abortus, Bos taurus, Stenotrophomonas maltophilia [Delpino 2007, Pedrini 2006]
- cholylglycine hydrolase; Lactobacillus acidophilus, Enterococcus faecium, Enterococcus faecalis [Patel 2010, Chand 2016]
- Conjugated bile acid hydrolase; Clostridium perfringens [Rossocha 2005]
- conjugated bile salt hydrolase; Bifidobacterium longum [Kumar 2006]
- conjugated bile salt hydrolase (UniProt); Lactobacillus johnsonii [Chae 2013]
- conjugated bile salt hydrolase alpha peptide (UniProt); Lactobacillus johnsonii [Dong 2018]
- conjugated bile salt hydrolase beta (UniProt); Lactobacillus johnsonii [Dong 2018]
- EFBG_01849; Enterococcus faecalis [Dong 2018]
- EfBSH; Enterococcus faecalis, Enterococcus faecium [Chand 2018, Chand 2016]
- LaciP; Lactobacillus acidophilus [Lin 2014]
- LgBSH; Lactobacillus gasseri [Rani 2017]
- linear amide C-N hydrolase (UniProt); Lactobacillus gasseri [Dong 2018]
- LJ1412; Lactobacillus johnsonii [Allain 2018a]
- LJ_0056; Lactobacillus johnsonii [Allain 2018a]
- LJ_1147; Lactobacillus johnsonii [Allain 2018a]
- LsalN1; Ligilactobacillus salivarius [Lin 2014]
- lsBSH; Ligilactobacillus salivarius [Xu 2016, Xu 2019]
- probiotic bile salt hydrolase; Lactiplantibacillus plantarum, Limosilactobacillus fermentum, Lentilactobacillus buchneri, Clostridium perfringens, Lactobacillus acidophilus, Limosilactobacillus reuteri, Bifidobacterium longum, Lactobacillus johnsonii, Brevibacillus sp. [Patel 2010]
- salt hydrolase; Enterococcus faecalis [Chand 2018]

Temperature Stability [°C]:
- 25 65 purified recombinant enzyme, stable at; Limosilactobacillus fermentum [Kumar 2013]

pH Optimum:
- 6; Limosilactobacillus fermentum [Kumar 2013]

pH Range:
- 5 7 the enzyme activity sharply declines below pH 5.0 and above pH 7.0; Limosilactobacillus fermentum [Kumar 2013]

References:
[Lundeen 1992] Lundeen, S.G.; Savage, D.C. Multiple forms of bile salt hydrolase from Lactobacillus sp. strain 100-100 (1992), J. Bacteriol., 174, 7217-7220.
[De Smet 1998] De Smet, I.; de Boever, P.; Verstraete, W. Cholesterol lowering in pig through enhanced bacterial bile salt hydrolase activity (1998), Br. J. Nutr., 79, 185-194.
[Kumar 2004] Kumar, R.S.; Brannigan, J.A.; Pundle, A.; Prabhune, A.; Dodson, G.G.; Suresh, C.G. Expression, purification, crystallization and preliminary X-ray diffraction analysis of conjugated bile salt hydrolase from Bifidobacterium longum (2004), Acta Crystallogr. Sect. D, 60, 1665-1667.
[Rossocha 2005] Rossocha, M.; Schultz-Heienbrok, R.; von Moeller, H.; Coleman, J.P.; Saenger, W. Conjugated bile acid hydrolase is a tetrameric N-terminal thiol hydrolase with specific recognition of its cholyl but not of its tauryl product (2005), Biochemistry, 44, 5739-5748.
[Kim 2005] Kim, G.B.; Brochet, M.; Lee, B.H. Cloning and characterization of a bile salt hydrolase (bsh) from Bifidobacterium adolescentis (2005), Biotechnol. Lett., 27, 817-822.
[Delpino 2007] Delpino, M.V.; Marchesini, M.I.; Estein, S.M.; Comerci, D.J.; Cassataro, J.; Fossati, C.A.; Baldi, P.C. A bile salt hydrolase of Brucella abortus contributes to the establishment of a successful infection through the oral route in mice (2007), Infect. Immun., 75, 299-305.
[Kumar 2006] Kumar, R.S.; Brannigan, J.A.; Prabhune, A.A.; Pundle, A.V.; Dodson, G.G.; Dodson, E.J.; Suresh, C.G. Structural and functional analysis of a conjugated bile salt hydrolase from Bifidobacterium longum reveals an evolutionary relationship with penicillin V acylase (2006), J. Biol. Chem., 281, 32516-32525.
[Kim 2004] Kim, G.B.; Yi, S.H.; Lee, B.H. Purification and characterization of three different types of bile salt hydrolases from Bifidobacterium strains (2004), J. Dairy Sci., 87, 258-266.
[Pedrini 2006] Pedrini, P.; Andreotti, E.; Guerrini, A.; Dean, M.; Fantin, G.; Giovannini, P.P. Xanthomonas maltophilia CBS 897.97 as a source of new 7beta- and 7alpha-hydroxysteroid dehydrogenases and cholylglycine hydrolase: improved biotransformations of bile acids (2006), Steroids, 71, 189-198.
[Kumar 2007] Kumar, R.S.; Suresh, C.G.; Brannigan, J.A.; Dodson, G.G.; Gaikwad, S.M. Bile salt hydrolase, the member of Ntn-hydrolase family: differential modes of structural and functional transitions during denaturation (2007), IUBMB Life, 59, 118-125.
[Oh 2008] Oh, H.K.; Lee, J.Y.; Lim, S.J.; Kim, M.J.; Kim, G.B.; Kim, J.H.; Hong, S.K.; Kang, D.K. Molecular cloning and characterization of a bile salt hydrolase from Lactobacillus acidophilus PF01 (2008), J. Microbiol. Biotechnol., 18, 449-456.
[Sridevi 2009a] Sridevi, N.; Prabhune, A.A. Brevibacillus sp: A novel thermophilic source for the production of bile salt hydrolase (2009), Appl. Biochem. Biotechnol., 157, 254-262.
[Lambert 2008a] Lambert, J.M.; Bongers, R.S.; de Vos, W.M.; Kleerebezem, M. Functional analysis of four bile salt hydrolase and penicillin acylase family members in Lactobacillus plantarum WCFS1 (2008), Appl. Environ. Microbiol., 74, 4719-4726.
[Martoni 2008] Martoni, C.; Bhathena, J.; Urbanska, A.M.; Prakash, S. Microencapsulated bile salt hydrolase producing Lactobacillus reuteri for oral targeted delivery in the gastrointestinal tract (2008), Appl. Microbiol. Biotechnol., 81, 225-233.
[Sridevi 2009b] Sridevi, N.; Srivastava, S.; Khan, B.M.; Prabhune, A.A. Characterization of the smallest dimeric bile salt hydrolase from a thermophile Brevibacillus sp (2009), Extremophiles, 13, 363-370.
[Lambert 2008b] Lambert, J.M.; Weinbreck, F.; Kleerebezem, M. In vitro analysis of protection of the enzyme bile salt hydrolase against enteric conditions by whey protein-gum arabic microencapsulation (2008), J. Agric. Food Chem., 56, 8360-8364.
[Lambert 2008c] Lambert, J.M.; Siezen, R.J.; de Vos, W.M.; Kleerebezem, M. Improved annotation of conjugated bile acid hydrolase superfamily members in Gram-positive bacteria (2008), Microbiology, 154, 2492-2500.
[Jones 2008] Jones, B.V.; Begley, M.; Hill, C.; Gahan, C.G.; Marchesi, J.R. Functional and comparative metagenomic analysis of bile salt hydrolase activity in the human gut microbiome (2008), Proc. Natl. Acad. Sci. USA, 105, 13580-13585.
[Zhang 2009] Zhang, W.; Wu, R.; Sun, Z.; Sun, T.; Meng, H.; Zhang, H. Molecular cloning and characterization of bile salt hydrolase in Lactobacillus casei Zhang (2009), Ann. Microbiol., 59, 721-726.
[Patel 2010] Patel, A.K.; Singhania, R.R.; Pandey, A.; Chincholkar, S.B. Probiotic bile salt hydrolase: current developments and perspectives (2010), Appl. Biochem. Biotechnol., 162, 166-180.
[Sridevi 2009c] Sridevi, N.; Vishwe, P.; Prabhune, A. Hypocholesteremic effect of bile salt hydrolase from Lactobacillus buchneri ATCC 4005 (2009), Food Res. Int., 42, 516-520.
[Ahmed 2010] Ahmed, N.; Ajmal, S.; Pervez, S. Bile salt hydrolase activity screening and resistance to the toxicity of bile salt by indigenous Lactobacillus isolates of Pakistan; a research article (2010), Internet J. Microbiol., 8, 2.
[Bustos 2012] Bustos, A.Y.; Saavedra, L.; de Valdez, G.F.; Raya, R.R.; Taranto, M.P. Relationship between bile salt hydrolase activity, changes in the internal pH and tolerance to bile acids in lactic acid bacteria (2012), Biotechnol. Lett., 34, 1511-1518.
[Ren 2012] Ren, J.; Sun, K.; Wu, Z.; Yao, J.; Guo, B. All 4 bile salt hydrolase proteins are responsible for the hydrolysis activity in Lactobacillus plantarum ST-III (2012), J. Food Sci., 76, M622-M628.
[Jarocki 2011] Jarocki, P. Molecular characterization of bile salt hydrolase from Bifidobacterium animalis subsp. lactis Bi30 (2011), J. Microbiol. Biotechnol., 21, 838-845.
[Wang 2012] Wang, Z.; Zeng, X.; Mo, Y.; Smith, K.; Guo, Y.; Lin, J. Identification and characterization of a bile salt hydrolase from Lactobacillus salivarius for development of novel alternatives to antibiotic growth promoters (2012), Appl. Environ. Microbiol., 78, 8795-8802.
[Chae 2013] Chae, J.P.; Valeriano, V.D.; Kim, G.B.; Kang, D.K. Molecular cloning, characterization and comparison of bile salt hydrolases from Lactobacillus johnsonii PF01 (2013), J. Appl. Microbiol., 114, 121-133.
[Dong 2013] Dong, Z.; Zhang, J.; Lee, B.; Li, H.; Du, G.; Chen, J. Secretory expression and characterization of a bile salt hydrolase from Lactobacillus plantarum in Escherichia coli (2013), J. Mol. Catal. B, 93, 57-64.
[Bi 2013] Bi, J.; Fang, F.; Lu, S.; Du, G.; Chen, J. New insight into the catalytic properties of bile salt hydrolase (2013), J. Mol. Catal. B, 96, 46-51.
[Kumar 2013] Kumar, R.; Rajkumar, H.; Kumar, M.; Varikuti, S.R.; Athimamula, R.; Shujauddin, M.; Ramagoni, R.; Kondapalli, N. Molecular cloning, characterization and heterologous expression of bile salt hydrolase (Bsh) from Lactobacillus fermentum NCDO394 (2013), Mol. Biol. Rep., 40, 5057-5066.
[Lin 2014] Lin, J.; Negga, R.; Zeng, X.; Smith, K. Effect of bile salt hydrolase inhibitors on a bile salt hydrolase from Lactobacillus acidophilus (2014), Pathogens, 3, 947-956.
[Jarocki 2014] Jarocki, P.; Podlesny, M.; Glibowski, P.; Targonski, Z. A new insight into the physiological role of bile salt hydrolase among intestinal bacteria from the genus Bifidobacterium (2014), PLoS ONE, 9, e114379.
[Smith 2014] Smith, K.; Zeng, X.; Lin, J. Discovery of bile salt hydrolase inhibitors using an efficient high-throughput screening system (2014), PLoS ONE, 9, e85344.
[Xu 2016] Xu, F.; Guo, F.; Hu, X.J.; Lin, J. Crystal structure of bile salt hydrolase from Lactobacillus salivarius (2016), Acta Crystallogr. Sect. F, 72, 376-381 .
[Mukherji 2015] Mukherji, R.; Prabhune, A. Possible correlation between bile salt hydrolysis and AHL deamidation Staphylococcus epidermidis RM1, a potent quorum quencher and bile salt hydrolase producer (2015), Appl. Biochem. Biotechnol., 176, 140-150 .
[Dong 2015] Dong, Z.; Zhang, J.; Du, G.; Chen, J.; Li, H.; Lee, B. Periplasmic export of bile salt hydrolase in Escherichia coli by the twin-arginine signal peptides (2015), Appl. Biochem. Biotechnol., 177, 458-471 .
[Chand 2018] Chand, D.; Panigrahi, P.; Varshney, N.; Ramasamy, S.; Suresh, C.G. Structure and function of a highly active bile salt hydrolase (BSH) from Enterococcus faecalis and post-translational processing of BSH enzymes (2018), Biochim. Biophys. Acta, 1866, 507-518 .
[Bi 2016] Bi, J.; Liu, S.; Du, G.; Chen, J. Bile salt tolerance of Lactococcus lactis is enhanced by expression of bile salt hydrolase thereby producing less bile acid in the cells (2016), Biotechnol. Lett., 38, 659-665 .
[Yao 2018] Yao, L.; Seaton, S.C.; Ndousse-Fetter, S.; Adhikari, A.A.; DiBenedetto, N.; Mina, A.I.; Banks, A.S.; Bry, L.; Devlin, A.S. A selective gut bacterial bile salt hydrolase alters host metabolism (2018), eLife, 7, e37182 .
[Yang 2019] Yang, Y.; Liu, Y.; Zhou, S.; Huang, L.; Chen, Y.; Huan, H. Bile salt hydrolase can improve Lactobacillus plantarum survival in gastrointestinal tract by enhancing their adhesion ability (2019), FEMS Microbiol. Lett., 366, fnz100 .
[Kaya 2017] Kaya, Y.; Koek, M.; Oeztuerk, M. Molecular cloning, expression and characterization of bile salt hydrolase from Lactobacillus rhamnosus E9 strain (2017), Food Biotechnol., 31, 128-140 .
[Oeztuerk 2018] Oeztuerk, M.; Aydin, Y.; Kilicsaymaz, Z.; Oenal, C.; Ba, N. Molecular cloning, characterization, and comparison of four bile salt hydrolase-related enzymes from Lactobacillus plantarum GD2 of human origin (2018), Food Biotechnol., 32, 191-205 .
[Ba 2018] Ba, N.; Oeztuerk, M. Molecular cloning and characterization of bile salt hydrolase from Lactobacillus gasseri ATCC 33323 strain (2018), Food Biotechnol., 32, 95-111 .
[Wang 2019] Wang, G.; Huang, W.; Xia, Y.; Xiong, Z.; Ai, L. Cholesterol-lowering potentials of Lactobacillus strain overexpression of bile salt hydrolase on high cholesterol diet-induced hypercholesterolemic mice (2019), Food Funct., 10, 1684-1695 .
[Yadav 2016] Yadav, R.; Singh, P.K.; Puniya, A.K.; Shukla, P. Catalytic Interactions and molecular docking of bile salt hydrolase (BSH) from L. plantarum RYPR1 and its prebiotic utilization (2016), Front. Microbiol., 7, 2116 .
[Rani 2017] Rani, R.P.; Anandharaj, M.; Ravindran, A.D. Characterization of bile salt hydrolase from Lactobacillus gasseri FR4 and demonstration of its substrate specificity and inhibitory mechanism using molecular docking analysis (2017), Front. Microbiol., 8, 1004 .
[Allain 2018a] Allain, T.; Chaouch, S.; Thomas, M.; Vallee, I.; Buret, A.; Langella, P.; Grellier, P.; Polack, B.; Bermudez-Humaran, L.; Florent, I. Bile-salt-hydrolases from the probiotic strain Lactobacillus johnsonii La1 mediate anti-giardial activity in vitro and in vivo (2018), Front. Microbiol., 8, 2707 .
[Allain 2018b] Allain, T.; Chaouch, S.; Thomas, M.; Travers, M.A.; Valle, I.; Langella, P.; Grellier, P.; Polack, B.; Florent, I.; Bermudez-Humaran, L.G. Bile salt hydrolase activities a novel target to screen anti-giardia Lactobacilli? (2018), Front. Microbiol., 9, 89 .
[Nuhwa 2019] Nuhwa, R.; Tanasupawat, S.; Taweechotipatr, M.; Sitdhipol, J.; Savarajara, A. Bile salt hydrolase activity and cholesterol assimilation of lactic acid bacteria isolated from flowers (2019), J. Appl. Pharm. Sci., 9, 106-110 .
[Oeztuerk 2019] Oeztuerk, M.; Oenal, C. Asparagine 79 is an important amino acid for catalytic activity and substrate specificity of bile salt hydrolase (BSH) (2019), Mol. Biol. Rep., 46, 4361-4368 .
[OFlaherty 2018] OFlaherty, S.; Briner Crawley, A.; Theriot, C.M.; Barrangou, R. The Lactobacillus bile salt hydrolase repertoire reveals niche-specific adaptation (2018), mSphere, 3, e00140-18 .
[Chand 2016] Chand, D.; Ramasamy, S.; Suresh, C. A highly active bile salt hydrolase from Enterococcus faecalis shows positive cooperative kinetics (2016), Process Biochem., 51, 263-269 .
[Dong 2018] Dong, Z.; Lee, B.H. Bile salt hydrolases structure and function, substrate preference, and inhibitor development (2018), Protein Sci., 27, 1742-1754 .
[Xu 2019] Xu, F.; Hu, X.J.; Singh, W.; Geng, W.; Tikhonova, I.G.; Lin, J. The complex structure of bile salt hydrolase from Lactobacillus salivarius reveals the structural basis of substrate specificity (2019), Sci. Rep., 9, 12438 .
[Brandvold 2019] Brandvold, K.R.; Weaver, J.M.; Whidbey, C.; Wright, A.T. A continuous fluorescence assay for simple quantification of bile salt hydrolase activity in the gut microbiome (2019), Sci. Rep., 9, 1359 .